# NtrC regulon

Organism: Pelobacter propionicus DSM 2379
Source: RegPrecise 3
Regulator type: Transcription factor
Regulation mode: activator (repressor)
Size: 11 genes in 5 operons
Method: comparative genomics reconstruction; positions are relative to the first gene's start codon

Regulated operons:
Operon nifR-ntrB-ntrC
  Site: TGCCCAAATTTTAGGCA at -66 (score 5.4)
  nifR (Ppro_3077): Predicted oxidoreductase, FAD binding
  ntrB (Ppro_3078): Nitrogen regulation protein NR(II) (EC 2.7.3.-)
  ntrC (Ppro_3079): Nitrogen regulation protein NR(I), Fis family
Operon glnB-glnA
  Sites: TGCCTAATTAAGGGGCA at -238 (score 5); TGCCTATAATCAAGGCA at -207 (score 4.3)
  glnB (Ppro_1680): Nitrogen regulatory protein P-II
  glnA (Ppro_1681): Glutamine synthetase type I (EC 6.3.1.2)
Operon nifEN
  Site: TGCAAAAAAAACAGGCA at -230 (score 4.6)
  nifEN (Ppro_3491): Nitrogenase FeMo-cofactor scaffold and assembly protein
Operon Gmet_0693-glnK1-amtB2-amtB
  Sites: TGCCTGTTTTTTGCGCA at -332 (score 4.6); TGTATAAAAAATATGCA at -241 (score 4.8)
  Gmet_0693 (Ppro_0484): Conserved hypothetical protein
  glnK1 (Ppro_0485): Nitrogen regulatory protein P-II
  amtB2 (Ppro_0486): Ammonium transporter
  amtB (Ppro_0487): Ammonium transporter
Operon gdhA
  Site: TGCCGATAAAATGTGCT at -101 (score 4.2)
  gdhA (Ppro_3497): NADP-specific glutamate dehydrogenase (EC 1.4.1.4)

Biological process: Nitrogen assimilation
Effector: Phosphorylated NtrB, signal histidine kinase
Regulator family: Fis
Regulator locus tag: Ppro_3079
Regulog: NtrC - Desulfuromonadales
